Relations of Homo sapiens FRS3 in Comparative Toxicogenomics Database, through Pathway Commons
Pathway Commons computed the links between genes from records about chemicals. Many just mean that two genes share a chemical or a treatment in the cited papers.

FRS3 is affected by CGP 52608 [PMID 28238834]; acrylamide [PMID 32763439]; aristolochic acid A [PMID 33212167]; bleomycin A5 [PMID 21040473]; butanal [PMID 26079696]; cadmium atom [PMID 35301059]; cisplatin [PMID 27392435]; decabromodiphenyl ether [PMID 24834073]; dicrotophos [PMID 28302478]; dimethyl sulfoxide [PMID 24834073]; phenytoin [PMID 14741686].
FRS3 is in a complex with RORA.